Reaction class: C1b-C4a:*-*:C8y+O1a-C8y+O4a
KEGG reaction class RC00116 (atom-type changes at the reaction centre, the different atoms and the matched atoms)

## Substrate-product pairs
* (2-Naphthyl)methanol / 2-Naphthaldehyde
* Pyridoxal / Pyridoxine
* Pyridoxal phosphate / Pyridoxine phosphate
* Aromatic aldehyde / Aromatic primary alcohol
* Prosolanapyrone II / Prosolanapyrone III
* 5-Hydroxymethyl-2-furaldehyde / 5-Hydroxymethylfurfuryl alcohol
* Furfural / Furfuryl alcohol
* 7(1)-Hydroxychlorophyllide a / Chlorophyllide b
* Chlorophyll b / 7(1)-Hydroxychlorophyll a
* 3-Hydroxybenzaldehyde / 3-Hydroxybenzyl alcohol
* 4-Hydroxy-2,2'-bipyrrole-5-methanol / 4-Hydroxy-2,2'-bipyrrole-5-carbaldehyde
* Pyridoxine / Isopyridoxal
* 1-Hydroxymethylnaphthalene / 1-Naphthaldehyde
* 2-Methylbenzyl alcohol / 2-Methylbenzaldehyde
* 4-Hydroxybenzaldehyde / p-Hydroxybenzyl alcohol
* p-Cumic alcohol / 4-Isopropylbenzaldehyde
* 4-Sulfobenzyl alcohol / 4-Sulfobenzaldehyde
* 4-Pyridoxate / 2-Methyl-3-hydroxy-5-formylpyridine-4-carboxylate
* 5-Hydroxymethyluracil / Uracil 5-carbaldehyde
* 4-Hydroxy-3-methoxy-benzaldehyde / Vanillyl alcohol
* Benzaldehyde / Benzyl alcohol
* 3-Methylbenzaldehyde / 3-Methylbenzyl alcohol
* 4-Methylbenzyl alcohol / p-Tolualdehyde
* 5-Hydroxymethyl-2-furaldehyde / Furan-2,5-dicarbaldehyde

## Reactions
* (2-Naphthyl)methanol + NAD+ <=> 2-Naphthaldehyde + NADH + H+ (R06927)
* Pyridoxine + Oxygen <=> Pyridoxal + Hydrogen peroxide (R01711)
* Pyridoxine phosphate + Oxygen <=> Hydrogen peroxide + Pyridoxal phosphate (R00278)
* Aromatic primary alcohol + Oxygen <=> Aromatic aldehyde + Hydrogen peroxide (R01491)
* Prosolanapyrone II + Oxygen <=> Prosolanapyrone III + Hydrogen peroxide (R09807)
* 5-Hydroxymethyl-2-furaldehyde + NADH + H+ <=> 5-Hydroxymethylfurfuryl alcohol + NAD+ (R10218)
* Furfural + NADH + H+ <=> Furfuryl alcohol + NAD+ (R10217)
* 7(1)-Hydroxychlorophyllide a + Oxygen + NADPH + H+ <=> Chlorophyllide b + 2 H2O + NADP+ (R08204)
* 7(1)-Hydroxychlorophyllide a + NADP+ <=> Chlorophyllide b + NADPH + H+ (R08915)
* 7(1)-Hydroxychlorophyllide a + NAD+ <=> Chlorophyllide b + NADH + H+ (R08914)
* 7(1)-Hydroxychlorophyll a + NADP+ <=> Chlorophyll b + NADPH + H+ (R09070)
* 3-Hydroxybenzyl alcohol + NADP+ <=> 3-Hydroxybenzaldehyde + NADPH + H+ (R04136)
* 4-Hydroxy-2,2'-bipyrrole-5-methanol + NAD+ <=> 4-Hydroxy-2,2'-bipyrrole-5-carbaldehyde + NADH + H+ (R11669)
* Pyridoxine + Oxygen <=> Isopyridoxal + Hydrogen peroxide (R01910)
* Aromatic primary alcohol + NAD+ <=> Aromatic aldehyde + NADH + H+ (R01487)
* 7(1)-Hydroxychlorophyll a + NAD+ <=> Chlorophyll b + NADH + H+ (R09069)
* Aromatic primary alcohol + NADP+ <=> Aromatic aldehyde + NADPH + H+ (R01488)
* 1-Hydroxymethylnaphthalene + NAD+ <=> 1-Naphthaldehyde + NADH + H+ (R06917)
* Pyridoxine + NADP+ <=> Pyridoxal + NADPH + H+ (R01708)
* 2-Methylbenzyl alcohol + NAD+ <=> 2-Methylbenzaldehyde + NADH + H+ (R05348)
* 4-Hydroxy-2,2'-bipyrrole-5-methanol + NADP+ <=> 4-Hydroxy-2,2'-bipyrrole-5-carbaldehyde + NADPH + H+ (R11668)
* p-Hydroxybenzyl alcohol + 2 Oxidized azurin <=> 4-Hydroxybenzaldehyde + 2 Reduced azurin + 2 H+ (R12134)
* Pyridoxine + Acceptor <=> Isopyridoxal + Reduced acceptor (R07154)
* p-Cumic alcohol + NAD+ <=> 4-Isopropylbenzaldehyde + NADH + H+ (R05232)
* 4-Sulfobenzyl alcohol + NAD+ <=> 4-Sulfobenzaldehyde + NADH + H+ (R05271)
* 4-Pyridoxate + Acceptor <=> 2-Methyl-3-hydroxy-5-formylpyridine-4-carboxylate + Reduced acceptor (R02993)
* 5-Hydroxymethyluracil + 2-Oxoglutarate + Oxygen <=> Uracil 5-carbaldehyde + Succinate + CO2 + H2O (R08610)
* Vanillyl alcohol + Oxygen <=> 4-Hydroxy-3-methoxy-benzaldehyde + Hydrogen peroxide (R02877)
* Benzyl alcohol + NAD+ <=> Benzaldehyde + NADH + H+ (R01763)
* 3-Methylbenzyl alcohol + NAD+ <=> 3-Methylbenzaldehyde + NADH + H+ (R05347)
* 4-Methylbenzyl alcohol + NAD+ <=> p-Tolualdehyde + NADH + H+ (R05282)
* 5-Hydroxymethyl-2-furaldehyde + Oxygen <=> Furan-2,5-dicarbaldehyde + Hydrogen peroxide (R10853)

## Pathways
* Prodigiosin biosynthesis (rn00333)
* Furfural degradation (rn00365)
* Xylene degradation (rn00622)
* Toluene degradation (rn00623)
* Naphthalene degradation (rn00626)
* Aminobenzoate degradation (rn00627)
* Vitamin B6 metabolism (rn00750)
* Porphyrin metabolism (rn00860)
* Metabolic pathways (rn01100)
* Biosynthesis of secondary metabolites (rn01110)
* Microbial metabolism in diverse environments (rn01120)
* Degradation of aromatic compounds (rn01220)
* Biosynthesis of cofactors (rn01240)

## Orthologs
* alcohol dehydrogenase [EC:1.1.1.1] (K00001)
* aryl-alcohol dehydrogenase [EC:1.1.1.90] (K00055)
* S-(hydroxymethyl)glutathione dehydrogenase / alcohol dehydrogenase [EC:1.1.1.284 1.1.1.1] (K00121)
* pyridoxamine 5'-phosphate oxidase [EC:1.4.3.5] (K00275)
* acetaldehyde dehydrogenase / alcohol dehydrogenase [EC:1.2.1.10 1.1.1.1] (K04072)
* pyridoxine 4-dehydrogenase [EC:1.1.1.65] (K05275)
* p-cumic alcohol dehydrogenase (K10617)
* chlorophyllide a oxygenase [EC:1.14.13.122] (K13600)
* chlorophyll(ide) b reductase [EC:1.1.1.294] (K13606)
* alcohol dehydrogenase, propanol-preferring [EC:1.1.1.1] (K13953)
* alcohol dehydrogenase [EC:1.1.1.1] (K13954)
* pyridoxine 4-oxidase [EC:1.1.3.12] (K18607)
* 4-pyridoxate dehydrogenase [EC:1.1.99.42] (K18611)
* 4-(hydroxymethyl)benzenesulfonate dehydrogenase [EC:1.1.1.257] (K19629)
* 4-hydroxy-2,2'-bipyrrole-5-methanol dehydrogenase (K21785)
* pyridoxal 5'-phosphate synthase / NAD(P)H-hydrate epimerase [EC:1.4.3.5 5.1.99.6] (K23998)
